Pathway figure: Signal transducers and activators of transcription (STAT)3 and STAT5 signaling in epithelial ovarian cancer (EOC) and tumor microenvironment
Paper: Activation of STAT3 and STAT5 Signaling in Epithelial Ovarian Cancer Progression: Mechanism and Therapeutic Opportunity. Chin-Jui Wu, et al. Cancers (Basel). 2020 Jan;12(1):24. PMC7017004, F1
Candidate Homo sapiens genes, from OCR of the figure and alias matching: CD4, LIF, LIFR, PTPN2, PTPRT

Caption: Signal transducers and activators of transcription (STAT)3 and STAT5 signaling in epithelial ovarian cancer (EOC) and tumor microenvironment. Distinct families of cytokines such as Interleukins (IL-6,IL-11) and leukemia inhibitory factor (LIF) bind to their homodimeric cognate receptors IL-6R, IL-11R and LIFR respectively, and share a signal-transducing receptor gp130. Janus kinase (JAK) phosphorylate gp130 to enable docking and phosphorylation of STAT3 at Tyrosine (symbol Y or Tyr) residue 705. Tyrosine phosphorylation of STAT3 can also be mediated by activation of other oncogenic proteins including growth factor (GF)-mediated receptor Tyrosine kinase (RTK) activation, granulocyte colony-stimulating factor (G-CSF)-mediated activation, SRC and RAS/MEK/ERK pathway. Phosphorylated STAT3 dynamically undergo dimerization and nuclear translocation to trigger STAT3-mediated transcription of target genes. Binding of Prolactin to its receptor facilitate JAK-mediated phosphorylation of STAT5A and STAT5B at Tyr residue 694 and Tyr residue 699, respectively, leading to homodimerization or heterodimerization before nuclear translocation for target gene activation. STAT3 and STAT5 signaling in cancer cells release more cytokines into tumor microenvironment that generate a plethora of immune-compromising functions (highlighted in the main text). Figure created with Biorender.com.
